Curated chemical-gene interactions, Comparative Toxicogenomics Database
Organism: Oryctolagus cuniculus

The compound results in increased activity of protein:
- LPCAT2 (PMID 20616304)

Interactions in context:
- the compound results in increased expression of and results in increased secretion of CALCA protein (PMID 20616304)
- the compound results in increased expression of and results in increased secretion of CXCL8 protein (PMID 20616304)
- the compound results in increased expression of and results in increased secretion of TAC1 protein (PMID 20616304)

Compound: Hydrochloric Acid (MeSH D006851)
